USP4 (Homo sapiens): relations recorded in PhosphoSitePlus

USP4 has its phosphorylation controlled by AKT1 [PMID 22424773, 22706160, 24719451].